Organism: Escherichia coli K-12 MG1655
General function: mismatch repair

Gene Ontology
Function: endonuclease activity; mismatch repair

Protein: Uncharacterized protein YcjD (ycjD, b1289, UniProt P45736)